Reaction: ATP + Cob(I)yrinate a,c diamide <-> Phosphate + Diphosphate + Adenosyl cobyrinate a,c diamide (SABIO-RK)